# Poxviridae virion membrane protein A16
KEGG ortholog K25945
Symbol: A16L

Pathways:
  Virion - Orthopoxvirus (map03268)

Functional classification:
  KEGG Orthology (KO) > Brite Hierarchies > Viral protein families > Viral proteins
  Viral proteins > dsDNA viruses > Poxviridae

References:
  Ojeda S et al. Entry of vaccinia virus and cell-cell fusion require a highly conserved cysteine-rich membrane protein encoded by the A16L gene. J Virol 80:51-61 (2006) doi:10.1128/JVI.80.1.51-61.2006
